EC 2.8.2.1: aryl sulfotransferase (BRENDA) (part 6 of 10)
Variants in Homo sapiens: D249G (the mutant shows higher specific activity towards 3-cyano-7-hydroxycumarin (0.1 mM and above) compared to the wild type enzyme. The mutant is less heat stable than the wild type enzyme) [Berger 2011]; L67V/A101S/Q177K/V211L/F222K/F247I (the mutant is more heat stable than the wild type enzyme) [Berger 2011]; Q56E/A101S/T117S/H213R/F222L/V243L/T266N/L111P/Y240C (the mutant is more heat stable than the wild type enzyme) [Berger 2011]; Q56E/A101S/T117S/Q177K/M223I/V243L (the mutant shows higher specific activity towards 3-cyano-7-hydroxycumarin (0.1 mM and above) compared to the wild type enzyme. The mutant is more heat stable than the wild type enzyme) [Berger 2011]; Q56E/L67V/A101S/T117S/H213R/F222L/V243I/D249G (the mutant shows higher specific activity towards 3-cyano-7-hydroxycumarin (0.1 mM and above) compared to the wild type enzyme. The mutant is more heat stable than the wild type enzyme) [Berger 2011]; M223V (the mutation is associated with decreased platelet enzymatic activity and thermostability) [Yu 2010]; single nucleotide polymorphisms A902G, C973CT, G1307A, and G638A are closely associated with platelet isoform SULT1A1 activity [Yu 2010]; R213H (the mutation is associated with decreased platelet enzymatic activity and thermostability) [Yu 2010]; K234N (missense SNP for the SULT1A3 gene) [Bairam 2018]; N235T (missense SNP for the SULT1A3 gene) [Bairam 2018]; P101H (missense SNP for the SULT1A3 gene) [Bairam 2018]; P101L (missense SNP for the SULT1A3 gene) [Bairam 2018]; P10L (missense SNP for the SULT1A3 gene) [Bairam 2018]; P19L (missense SNP for the SULT1A3 gene) [Bairam 2018]; R144C (missense SNP for the SULT1A3 gene) [Bairam 2018]; R9C (missense SNP for the SULT1A3 gene) [Bairam 2018]; S290T (missense SNP for the SULT1A3 gene) [Bairam 2018]; S8P (missense SNP for the SULT1A3 gene) [Bairam 2018]; T7P (missense SNP for the SULT1A3 gene) [Bairam 2018]; V15M (missense SNP for the SULT1A3 gene) [Bairam 2018]; V18F (missense SNP for the SULT1A3 gene) [Bairam 2018]; E275K (generation of a targeted point mutation of the KxxxTVxxxE dimerization motif to KxxxTVxxxK (E275K) or ExxxTVxxxE (K266E). The heterodimer exhibits wild-type-like activity with regards to native size, thermal integrity, phosphoadenosine 5'-phosphate affinity, and phosphoadenosine 5'-phosphosulfate Km value. Substitution of the dysfunctional subunits for fully active subunits yields dimeric SULT1B1 with 50% the activity of the fully competent dimer) [Tibbs 2016]
Variants in Homo sapiens: H109Y (mutation negatively affects 3'-phosphoadenosine 5'-phosphate binding by approximately 10fold and completely abolishes activity) [Tibbs 2016]; K266E (generation of a targeted point mutation of the KxxxTVxxxE dimerization motif to KxxxTVxxxK (E275K) or ExxxTVxxxE (K266E). The heterodimer exhibits wild-type-like activity with regards to native size, thermal integrity, phosphoadenosine 5'-phosphate affinity, and phosphoadenosine 5'-phosphosulfate Km value. Substitution of the dysfunctional subunits for fully active subunits yields dimeric SULT1B1 with 50% the activity of the fully competent dimer) [Tibbs 2016]; R258K (mutation renders the isoform unable to bind 3'-phosphoadenosine 5'-phosphate at detectible levels) [Tibbs 2016]; mutation of isoforms SULT1A1 and SULT1A3 to the sequence found in mouse Sult1e1, which does not form homodimers (T269P, V270E). Mutants bind neither to SULT4A1 nor to each other [Idris 2020]
Subunits in Homo sapiens: dimer (2 * 32000, SDS-PAGE) [Falany 1990]; x * 35500, recombinant TL-PST, SDS-PAGE [Wood 1994]; x * 33000, recombinant M-PST [Ganguly 1995]; dimer (2 * 34000, recombinant H-PST, SDS-PAGE) [Hwang 1997]; analysis of human cytosolic sulfotransferase family members in substrate and small molecule binding, overview [Najmanovich 2007]; detailed structural analysis and comparison of SULT family enzymes, comparison of substrate binding structures of SULT1B1, SULT1A1, SULT1A3, SULT1C1, SULT1C2, and SULT1C3, overview, chemical library preparation and ligand binding screens [Allali-Hassani 2007]; dimer (2 * 38000, His-tagged wild-type protein, calculated from sequence) [Tibbs 2016]; isoforms SULT4A1, SULT1A1, and SULT1A3 form homodimers and heterodimers that require the sulfotransferase dimerization motif [Idris 2020]
Molecular weight in Homo sapiens: 32000 Da (2 * 32000, SDS-PAGE) [Falany 1990]; 68000 Da (isozyme P-PST, gel filtration) [Falany 1990]; 250000 Da (isozyme M-PST, gel filtration) [Whittemore 1985]; 35500 Da (x * 35500, recombinant TL-PST, SDS-PAGE) [Wood 1994]; 33000 Da (x * 33000, recombinant M-PST) [Ganguly 1995]; 34000 Da (2 * 34000, recombinant H-PST, SDS-PAGE) [Hwang 1997]; 60000-65000 Da (H-PST, gel filtration) [Hwang 1997]; 34300 Da (MALDI-TOF mass spectrometry) [Yeo 2010]; 38000 Da (gel filtration, mutant K266E) [Tibbs 2016]; 60000 Da (gel filtration, mutant E275K) [Tibbs 2016]; 77000 Da (gel filtration, wild-type) [Tibbs 2016]
pH optimum in Homo sapiens: 7 (assay at) [Veronese 1994, Sakakibara 1998, Suiko 2000, Li 2001, Yeh 2003, Sugahara 2003, Wang 2006a]; 8.5 [Whittemore 1986]; 7 (M-PST, with substrate dopamine) [Whittemore 1985]; 6.8 (assay at) [Hwang 1997, Dajani 1999b, Itaeaho 2007, Nishimuta 2007]; 7.4 (assay at) [Dajani 1999a, Honma 2001, Tabrett 2003, Riches 2007, Meng 2006, King 2006, Furimsky 2008]; 6.5 (SULT1A3) [Dubin 2001]; 7.2 (SULT1A1) [Dubin 2001]; 6.2 (assay at) [Chen 2003]; assay conditions for several enzyme forms with different substrates [Duffel 2001]; 6.5-10.5 (SULT1A3, broad optimum with substrate dopamine) [Yasuda 2007a]; 7 (SULT1A3, with substrate 3-nitro-L-tyrosine) [Yasuda 2007a]; 6.5 (assay at) [Ung 2007, Bian 2007, Nagar 2006]; 7 (with substrate 7-hydroxyserotonin) [Yasuda 2007b]; 8-9 (with substrates dopamine and 6-hydroxydopamine) [Yasuda 2007b]; 11 (with substrate serotonin) [Yasuda 2007b]; 7.5 (assay at) [Allali-Hassani 2007, Yasuda 2007c]; 7.5 [Wang 2006b]; 7 [Lu 2010]
pH range in Homo sapiens: 6.5-8.5 (about 65% activity at pH 6.5 and about 50% activity at pH 8.5) [Lu 2010]
Temperature optimum in Homo sapiens: 37 °C (assay at) [Veronese 1994, Whittemore 1985, Hwang 1997, Sakakibara 1998, Dajani 1999a, Suiko 2000, Dubin 2001, Li 2001, Honma 2001, Tabrett 2003, Chen 2003, Yeh 2003, Sugahara 2003, Yasuda 2007a, Riches 2007, Itaeaho 2007, Nishimuta 2007, Meng 2006, Wang 2006a, King 2006, Ung 2007, Ohtake 2006, Yasuda 2007b, Bian 2007, Nagar 2006]; 37 °C (assay at) [Allali-Hassani 2007, Wang 2006b, Yasuda 2007c]; 37 °C [Dajani 1999b, Lu 2010]
Temperature range in Homo sapiens: incubation at 37°C causes a selective decrease in activity towards dopamine compared with phenol [Rein 1982]; 30-45 °C (about 60% activity at 30°C and about 90% activity at 45°C, no activity at 50°C) [Lu 2010]
pI in Homo sapiens: 6.5 (isoelectric focusing) [Yeo 2010]
Thermal stability in Homo sapiens: one thermolabile form TL and one thermostable form TS [Weinshilboum 1986]; HAST1 is considerably more thermostable than HAST3 [Veronese 1994]; 37.6 °C (liver TL-PST, 50% inactivation at) [Wood 1994]; 40.4 °C (liver TS-PST, 50% inactivation at) [Wood 1994]; 37 °C (H-PST, inactivation after 15 min) [Hwang 1997]; 38.3 °C (SULT1A3, 50% inactivation within 15 min) [Dubin 2001]; 43 °C (SULT1A1, 50% inactivation within 15 min) [Dubin 2001]; 44 °C (SULT1A3, inactivation within 15 min) [Dubin 2001]; 47 °C (SULT1A1, inactivation within 15 min) [Dubin 2001]; 44.5 °C (50% inactivation, SULT1A1 allozymes 2) [Li 2001]; 46.9 °C (50% inactivation, SULT1A1 allozymes 1) [Li 2001]; 39 °C (15 min, 50% of the activity remains, enzyme form SULT1A3) [Ebmeier 2004]; 44 °C (15 min, 50% of the activity remains, enzyme form SULT1A1) [Ebmeier 2004]; 30-60 °C (the wild type enzyme remains stable up to 40°C and then rapidly loses activity being completely inactive at temperatures of 42°C and above) [Berger 2011]; 45 °C (wild-type, stable for at least 90 min. The K266E mutant loses almost all activity after a 90 minute 45°C incubation, the E275K mutant loses 30% of its sulfation activity. A mutants K266E/E275K heterodimer retains most of its activity after 45°C incubation for 90 min) [Tibbs 2016]
Stability in Homo sapiens: the recombinant SULT1A1*2 protein has a shorter half-life than the recombinant SULT1A1*1 protein [Nagar 2006]
Storage in Homo sapiens: -70°C, liver cytosol, 50 mM Tris-HCl, pH 7.8, 0.25 M sucrose, 0.5 mM EDTA, 0.1 mM DTT, and 0.02 mM BHT, no loss of activity during storage [King 2006]
Crystal structure in Homo sapiens: complexed with adenosine 3',5'-bisphosphate, purified recombinant SULT1A3 at 10 mg/ml, sitting drop method at 20°C, protein solution: 50 mM Tris-HCl, pH 7.4, 1 mM 2-mercaptoethanol, 4 mM adenosine 3',5'-bisphosphate, precipitant solution: 0.65 M ammonium sulfate, 0.1 M sodium citrate, pH 5.1, 10 mM 2-mercaptoethanol, equal volumes, 4 days, X-ray diffraction structure determination and analysis [Dajani 1999b]; crystal structure of SULT1A3 in complex with dopamine and 3'-phosphoadenosine 5'-phosphate, at 2.6 A resolution. Space group: P2(1)2(1)2. Unit cell dimension: a = 79.3 A, b = 123.6 A, c = 73.1 A, alpha = 90.0°, beta = 90°, gamma = 90° [Lu 2005]; SULT1A1 complexed with 3'-phosphoadenosine-5'-phosphate and two molecules of 4-nitrophenol, X-ray diffraction structure analysis [Hempel 2007]; purified SULT1B1, SULT1C1, and SULT1C3 are crystallized in the presence of 2 mM PAP using the hanging drop method at 20°C by mixing for SULT1B1: 0.002 ml of the protein solution with 0.002 ml of the reservoir solution containing 0.1 M Bis-Tris, pH 6.5, 0.2 M ammonium sulfate and 16%-20% PEG 4000, for SULT1C1: 0.002 ml of the protein solution with 0.002 ml of the reservoir solution containing 0.1 M K2HPO4 and 12%-16% PEG 3350, and for SULT1C3: 0.002 ml of the protein solution with 0.002 ml of the reservoir solution containing 18% PEG 3350, 0.2 M ammonium formate, 0.1 M Bis-Tris (pH 6.5), to obtain crystals of SULT1C2-PAP-PCP ternary complex, 10 mg/ml of purified SULT1C2 is mixed with 2 mM PAP and 2 mM PCP in 20 mM MES-NaOH buffer, pH 6.5, and incubated on ice for 30 min, SULT1C2-PAP-PCP complex is crystallized using the sitting drop method at 20°C by mixing 0.0008 ml of the protein-cofactor-inhibitor mix with 0.0008 ml of the reservoir solution containing 25% PEGl 3350, 0.2 M lithium sulfate, 0.1 M Bis-Tris, pH 6.5, SULT4A1 and SULT1C2 crystals are obtained by using the hanging drop method at 20°C by mixing 0.002 ml of the protein solution with 0.002 ml of the reservoir solution containing 20% PEG 4000, 0.2 M ammonium tartrate, and 14%-20% PEG 3350, 0.2 M lithium citrate, 0.1 M sodium citrate, pH 4.6, respectively [Allali-Hassani 2007]; in complex with adenosine 3',5'-bisphosphate alone, with adenosine 3',5'-bisphosphate and 3-cyano-7-hydroxycumarin and with adenosine 3',5'-bisphosphate and 2-naphthol, vapor diffusion method [Berger 2011]
Cloning in Homo sapiens: expression of simple phenol sulfating P-PST and monoamine sulfating M-PST in COS-7 cells as HAST1 and HAST3 [Veronese 1994]; TL-PST, DNA and amino acid sequence determination, in vitro transcription and translation, and expression in COS-1 cells [Wood 1994]; DNA and amino acid sequence determination, expression of P-PST in COS cells and Escherichia coli XL1-Blue [Falany 1994]; M-PST, functional expression in Escherichia coli [Ganguly 1995]; overexpression of H-PST in Escherichia coli BL21(DE3) [Hwang 1997]; SULT1A1, DNA sequence determination and analysis, expression in Escherichia coli [Dajani 1998]; SULT1A3, wild-type and mutants, expression in Escherichia coli [Dajani 1998]; expression of wild-type P-PST and M-PST and chimeric mutants bearing parts of both enzyme forms in Escherichia coli [Sakakibara 1998]; DNA sequence determination and analysis, expression of SULT1A3 in several expression systems: Escherichia coli, Saccharomyces cerevisiae, COS-7 cells, V79 cells, overview [Dajani 1999a]; expression of wild-type P-PST and M-PST and diverse mutants of both in Escherichia coli XL1-Blue [Liu 2000]; expression of SULT1A1 allozymes 1 and 2 in COS-1 cells, amino acid sequence determination [Li 2001]; expression in Escherichia coli M15 as His-tagged protein [Honma 2001]; expression of wild-type M-PST and mutant D86A in Escherichia coli BL21 [Pai 2002]; expression of SULT1A1 wild-type and mutants as maltose-binding fusion protein in Escherichia coli XL1-Blue [Chen 2003]; expression in Escherichia coli, enzyme form SULT1A3 [Nishimuta 2005]; expression of SULT1A1 in Escherichia coli, expression analysis [Riches 2007]; expression of SULT1B1 in Escherichia coli, expression analysis [Riches 2007]; SULT1A3, expression in Escherichia coli [Itaeaho 2007]; expression of His-tagged sulfotransferase in Escherichia coli BL21-DE3 [Nishimuta 2007]; expression of His-tagged SULT1A1 in Escherichia coli [Nishimuta 2007]; expression of His-tagged SULT1A3 in Escherichia coli [Nishimuta 2007]; expression of SULT1A1 in TB1 cells as maltose-binding-protein fusion protein [Wang 2006a]; expression of SULT1B1 in Escherichia coli [Wang 2006a]; overexpression of SULT1A1 in Escherichia coli strain XL-1 Blue cytosol [King 2006]; the human SULT1A1 gene has common single nucleotide polymorphisms that define three allozymes, SULT1A1*1, *2, and *3, stable expression of the allozymes in MCF-7 cells and expression of His-tagged SULT1A1 allozymes using a baculoviral-Spodoptera frugiperda Sf9 cell system [Ung 2007]
Cloning in Homo sapiens: SULT1A1, DNA and amino acid sequence determination and analysis, sequence determination and distribution analysis of mutations other than SULT1A1*2 in the SULT1A1 gene, overview, expression of SULT1A1*1 and SULT1A1*2 allozymes [Ohtake 2006]; expression of SULTs in Escherichia coli strain BL21 DE3, in Salmonella typhimurium strain TA1538, and in chinese hamster V79 cells, and application of aristolochic acid, mutagenicity with expression of different SULT isozymes and allozymes of SULT1A1, detailed overview, analysis of the expression of SULT1A1 [Meinl 2006]; SULT1A3 and SULT1A1, expression analysis in Hep-G2 cells in response to glucocorticoids prednisolone and dexamethasone [Bian 2007]; genetic polymorphisms in the SULT1A1 gene define three alleles, SULT1A1*1, *2, and *3, stable expression of the allozymes in MCF-7 cells, allele-specific antiestrogenic response to 4-hydroxytamoxifen, expression of His-tagged SULT1A1*1, *2, and *3 in Spodoptera frugiperda Sf9 cells via liposome transfection [Nagar 2006]; SULT1A1, DNA and amino acid sequence determination and analysis, genotyping, determination and sequence analysis of putative transcription factor binding sites, SULT1A1 promoter haplotype frequencies in African-American, Caucasian, and Chinese individuals, overview [Nowell 2006]; recombinant expression of SULT1A1*2 [Prusakiewicz 2007]; expression of His6-Rv3117 in Escherichia coli BL21-DE3 [Murias 2008]; expressed in Escherichia coli BL21(DE3) cells [Senggunprai 2009, Berger 2011]; expressed in Escherichia coli as fusion protein with maltose-binding protein [Rohn 2012]; expression in Escherichia coli [Bairam 2018, Shimohira 2017]; expression in HeLa cell, SKN-MC cell, and SH-SY5Y cell [Idris 2020]
Purification in Homo sapiens: partial [Weinshilboum 1986]; 389fold [Whittemore 1986]; phenol-sulfating form, P-PST [Whittemore 1986, Falany 1990]; 557fold [Falany 1990]; monoamine-sulfating form, M-PST [Whittemore 1985]; TL-PST [Wood 1994]; recombinant H-PST from Escherichia coli, 14.5fold [Hwang 1997]; recombinant from Escherichia coli [Dajani 1998]; recombinant wild-type SULT1A3 and mutants from Escherichia coli [Dajani 1998]; recombinant wild-type P-PST and M-PST and chimeric mutants [Sakakibara 1998]; recombinant SULT1A3 from Escherichia coli, to homogeneity [Dajani 1999a]; recombinant enzyme as maltose-binding fusion protein from Escherichia coli [Chen 2003]; recombinant enzyme, enzyme form SULT1A3 [Nishimuta 2005]; recombinant SULT1A3 from Escherichia coli strain by ammonium sulfate fractionation, anion exchange and adenosine 3',5'-bisphosphate affinity chromatography [Itaeaho 2007]; one-step column chromatography, His-binding metal chelation resin column [Nishimuta 2007]; recombinant His-tagged SULT1A1 from Escherichia coli by nickel affinity chromatography [Nishimuta 2007]; recombinant His-tagged SULT1A3 from Escherichia coli by nickel affinity chromatography [Nishimuta 2007]; recombinant His-tagged SULT1A1*1, *2, and *3 from Spodoptera frugiperda Sf9 cells by metal affinity chromatography [Nagar 2006]; Ni-NTA agarose column chromatography [Senggunprai 2009]; DEAE-Sepharose column chromatography and amylose affinity column chromatography [Rohn 2012]; Ni-NTA resin column chromatography [Berger 2011]; nickel chelating Sepharose chromatography and glutathione Sepharose column chromatography [Wang 2016]
Application in Homo sapiens: medicine (concomitant ingestion of beverages such as green tea and black tea may increase the bioavailability of orally administered ritodrine, and perhaps other beta-agonists) [Nishimuta 2005]; medicine (SULT1A1 is a useful biomarker for the detection of early hepatocellular carcinoma cell and helps predict the clinical outcome of patients with hepatocellular carcinoma cell) [Yeo 2010]; synthesis (Escherichia coli cells expressing human isoform SULT1A3 produce preferentially genistein 4'-sulfate, Escherichia coli cells expressing isoform SULT1C4 produce preferentially genistein 7-sulfate. Presence of glucose, SO42-, and incubation temperature are key factors that affect the efficiency of the production) [Shimohira 2017]; medicine (isoforms SULT1A1, 1A2, 1A3, 1B1, 1C4, 1E1 display significant sulfating activities toward rotigotine. Of the 6 human organ samples tested, small intestine and liver cytosols display considerably higher rotigotine-sulfating activity than brain, lung, and kidney. Sulfation of rotigotine occurs in HepG2 cells and Caco-2 cells under metabolic conditions) [Jia 2016]

References:
[Rein 1982] Rein, G.; Glover, V.; Sandler, M. Multiple forms of phenolsulphotransferase in human tissues: selective inhibition by dichloronitrophenol (1982), Biochem. Pharmacol., 31, 1893-1897.
[Weinshilboum 1986] Weinshilboum, R.M. Phenol sulfotransferase in humans: properties, regulation, and function (1986), Fed. Proc., 45, 2223-2228.
[Veronese 1994] Veronese, M.E.; Burgess, W.; Zhu, X.; McManus, M.E. Functional characterization of two human sulphotransferase cDNAs that encode monoamine- and phenol-sulphating forms of phenol sulphotransferase: substrate kinetics, thermal-stability and inhibitor-sensitivity studies (1994), Biochem. J., 302, 497-502.
[Whittemore 1986] Whittemore, R.M.; Pearce, L.B.; Roth, J.A. Purification and kinetic characterization of a phenol-sulfating form of phenol sulfotransferase from human brain (1986), Arch. Biochem. Biophys., 249, 464-471.
[Falany 1990] Falany, C.N.; Vazquez, M.E.; Heroux, J.A.; Roth, J.A. Purification and characterization of human liver phenol-sulfating phenol sulfotransferase (1990), Arch. Biochem. Biophys., 278, 312-318.
[Whittemore 1985] Whittemore, R.M.; Pearce, L.B.; Roth, J.A. Purification and kinetic characterization of a dopamine-sulfating form of phenol sulfotransferase from human brain (1985), Biochemistry, 24, 2477-2482.
[Wood 1994] Wood, T.C.; Aksoy, I.A.; Aksoy, S.; Weinshilboum, R.M. Human liver thermolabile phenol sulfotransferase: cDNA cloning, expression and characterization (1994), Biochem. Biophys. Res. Commun., 198, 1119-1127.
[Falany 1994] Falany, C.N.; Zhuang, W.; Falany, J.L. Characterization of expressed human phenol-sulfating phenol sulfotransferase: effect of mutating cys70 on activity and thermostability (1994), Chem. Biol. Interact., 92, 57-66.
[Ganguly 1995] Ganguly, T.C.; Krasnykh, V.; Falany, C.N. Bacterial expression and kinetic characterization of the human monoamine-sulfating form of phenol sulfotransferase (1995), Drug Metab. Dispos., 23, 945-950.
[Hwang 1997] Hwang, S.R.; Palkovits, M.; Hook, V.Y. High level expression and characterization of recombinant human hippocampus phenol sulfotransferase: a novel phenol-sulfating form of phenol sulfotransferase (1997), Protein Expr. Purif., 11, 125-134.
[Dajani 1998] Dajani, R.; Hood, A.M.; Coughtrie, M.W.H. A single amino acid, Glu146, governs the substrate specificity of a human dopamine sulfotransferase, SULT1A3 (1998), Mol. Pharmacol., 54, 942-948.
[Sakakibara 1998] Sakakibara, Y.; Yanagisawa, K.; Takami, Y.; Nakayama, T.; Suiko, M.; Liu, M.C. Molecular cloning, expression, and functional characterization of novel mouse sulfotransferases (1998), Biochem. Biophys. Res. Commun., 247, 681-686.
[Dajani 1999a] Dajani, R.; Sharp, S.; Graham, S.; Bethell, S.S.; Cooke, R.M.; Jamieson, D.J.; Coughtrie, M.W. Kinetic properties of human dopamine sulfotransferase (SULT1A3) expressed in prokaryotic and eukaryotic systems: comparison with the recombinant enzyme purified from Escherichia coli (1999), Protein Expr. Purif., 16, 11-18.
[Dajani 1999b] Dajani, R.; Cleasby, A.; Neu, M.; Wonacott, A.J.; Jhoti, H.; Hood, A.M.; Modi, S.; Hersey, A.; Taskinen, J.; Cooke, R.M.; Manchee, G.R.; Coughtrie, M.W. X-ray crystal structure of human dopamine sulfotransferase, SULT1A3. Molecular modeling and quantitative structure-activity relationship analysis demonstrate a molecular basis for sulfotransferase substrate specificity (1999), J. Biol. Chem., 274, 37862-37868.
[Liu 2000] Liu, M.C.; Suiko, M.; Sakakibara, Y. Mutational analysis of the substrate binding/catalytic domains of human M form and P form phenol sulfotransferases (2000), J. Biol. Chem., 275, 13460-13464.
[Suiko 2000] Suiko, M.; Sakakibara, Y.; Liu, M.C. Sulfation of environmental estrogen-like chemicals by human cytosolic sulfotransferases (2000), Biochem. Biophys. Res. Commun., 267, 80-84.
[Dubin 2001] Dubin, R.L.; Hall, C.M.; Pileri, C.L.; Kudlacek, P.E.; Li, X.Y.; Yee, J.A.; Johnson, M.L.; Anderson, R.J. Thermostable (SULT1A1) and thermolabile (SULT1A3) phenol sulfotransferases in human osteosarcoma and osteoblast cells (2001), Bone, 28, 617-624.
[Li 2001] Li, X.; Clemens, D.L.; Cole, J.R.; Anderson, R.J. Characterization of human liver thermostable phenol sulfotransferase (SULT1A1) allozymes with 3,3',5-triiodothyronine as the substrate (2001), J. Endocrinol., 171, 525-532.
[Honma 2001] Honma, W.; Kamiyama, Y.; Yoshinari, K.; Sasano, H.; Shimada, M.; Nagata, K.; Yamazoe, Y. Enzymatic characterization and interspecies difference of phenol sulfotransferases, ST1A forms (2001), Drug Metab. Dispos., 29, 274-281.
[Tabrett 2003] Tabrett, C.A.; Coughtrie, M.W. Phenol sulfotransferase 1A1 activity in human liver: kinetic properties, interindividual variation and re-evaluation of the suitability of 4-nitrophenol as a probe substrate (2003), Biochem. Pharmacol., 66, 2089-2097.
[Pai 2002] Pai, T.G.; Ohkimoto, K.; Sakakibara, Y.; Suiko, M.; Sugahara, T.; Liu, M.C. Manganese stimulation and stereospecificity of the Dopa (3,4-dihydroxyphenylalanine)/tyrosine-sulfating activity of human monoamine-form phenol sulfotransferase. Kinetic studies of the mechanism using wild-type and mutant enzymes (2002), J. Biol. Chem., 277, 43813-43820.
[Chen 2003] Chen, G.; Chen, X. Arginine residues in the active site of human phenol sulfotransferase (SULT1A1) (2003), J. Biol. Chem., 278, 36358-36364.
[Yeh 2003] Yeh, C.T.; Yen, G.C. Effects of phenolic acids on human phenolsulfotransferases in relation to their antioxidant activity (2003), J. Agric. Food Chem., 51, 1474-1479.
[Sugahara 2003] Sugahara, T.; Pai, T.G.; Suiko, M.; Sakakibara, Y.; Liu, M.C. Differential roles of human monoamine (M)-form and simple phenol (P)-form phenol sulfotransferases in drug metabolism (2003), J. Biochem., 133, 259-262.
[Duffel 2001] Duffel, M.W.; Marshall, A.D.; McPhie, P.; Sharma, V.; Jakoby, W.B. Enzymatic aspects of the phenol (aryl) sulfotransferases (2001), Drug Metab. Rev., 33, 369-395.
[Lu 2005] Lu, J.H.; Li, H.T.; Liu, M.C.; Zhang, J.P.; Li, M.; An, X.M.; Chang, W.R. Crystal structure of human sulfotransferase SULT1A3 in complex with dopamine and 3'-phosphoadenosine 5'-phosphate (2005), Biochem. Biophys. Res. Commun., 335, 417-423.
[Ebmeier 2004] Ebmeier, C.C.; Anderson, R.J. Human thyroid phenol sulfotransferase enzymes 1A1 and 1A3: activities in normal and diseased thyroid glands, and inhibition by thyroid hormones and phytoestrogens (2004), J. Clin. Endocrinol. Metab., 89, 5597-5605.
[Nishimuta 2005] Nishimuta, H.; Tsujimoto, M.; Ogura, K.; Hiratsuka, A.; Ohtani, H.; Sawada, Y. Inhibitory effects of various beverages on ritodrine sulfation by recombinant human sulfotransferase isoforms SULT1A1 and SULT1A3 (2005), Pharm. Res., 22, 1406-1410.
[Yasuda 2007a] Yasuda, S.; Idell, S.; Liu, M.C. Generation and release of nitrotyrosine O-sulfate by HepG2 human hepatoma cells upon SIN-1 stimulation: identification of SULT1A3 as the enzyme responsible (2007), Biochem. J., 401, 497-503.
[Riches 2007] Riches, Z.; Bloomer, J.C.; Coughtrie, M.W. Comparison of 2-aminophenol and 4-nitrophenol as in vitro probe substrates for the major human hepatic sulfotransferase, SULT1A1, demonstrates improved selectivity with 2-aminophenol (2007), Biochem. Pharmacol., 74, 352-358.
[Itaeaho 2007] Itaeaho, K.; Alakurtti, S.; Yli-Kauhaluoma, J.; Taskinen, J.; Coughtrie, M.W.; Kostiainen, R. Regioselective sulfonation of dopamine by SULT1A3 in vitro provides a molecular explanation for the preponderance of dopamine-3-O-sulfate in human blood circulation (2007), Biochem. Pharmacol., 74, 504-510.
[Najmanovich 2007] Najmanovich, R.J.; Allali-Hassani, A.; Morris, R.J.; Dombrovsky, L.; Pan, P.W.; Vedadi, M.; Plotnikov, A.N.; Edwards, A.; Arrowsmith, C.; Thornton, J.M. Analysis of binding site similarity, small-molecule similarity and experimental binding profiles in the human cytosolic sulfotransferase family (2007), Bioinformatics, 23, e104-e109.
[Nishimuta 2007] Nishimuta, H.; Ohtani, H.; Tsujimoto, M.; Ogura, K.; Hiratsuka, A.; Sawada, Y. Inhibitory effects of various beverages on human recombinant sulfotransferase isoforms SULT1A1 and SULT1A3 (2007), Biopharm. Drug Dispos., 28, 491-500.
[Meng 2006] Meng, L.H.; Shankavaram, U.; Chen, C.; Agama, K.; Fu, H.Q.; Gonzalez, F.J.; Weinstein, J.; Pommier, Y. Activation of aminoflavone (NSC 686288) by a sulfotransferase is required for the antiproliferative effect of the drug and for induction of histone gamma-H2AX (2006), Cancer Res., 66, 9656-9664.
[Wang 2006a] Wang, L.Q.; Lehmler, H.J.; Robertson, L.W.; James, M.O. Polychlorobiphenylols are selective inhibitors of human phenol sulfotransferase 1A1 with 4-nitrophenol as a substrate (2006), Chem. Biol. Interact., 159, 235-246.
[King 2006] King, R.S.; Ghosh, A.A.; Wu, J. Inhibition of human phenol and estrogen sulfotransferase by certain non-steroidal anti-inflammatory agents (2006), Curr. Drug Metab., 7, 745-753.
[Ung 2007] Ung, D.; Nagar, S. Variable sulfation of dietary polyphenols by recombinant human sulfotransferase (SULT) 1A1 genetic variants and SULT1E1 (2007), Drug Metab. Dispos., 35, 740-746.
[Furimsky 2008] Furimsky, A.M.; Green, C.E.; Hunt Sharp, L.E.; Catz, P.; Adjei, A.A.; Parman, T.; Kapetanovic, I.M.; Weinshilboum, R.M.; Iyer, L.V. Effect of resveratrol on 17{beta}-estradiol sulfation by human hepatic and jejunal S9 and recombinant SULT1E1 (2008), Drug Metab. Dispos., 36, 129-136.
[Ohtake 2006] Ohtake, E.; Kakihara, F.; Matsumoto, N.; Ozawa, S.; Ohno, Y.; Hasegawa, S.; Suzuki, H.; Kubota, T. Frequency distribution of phenol sulfotransferase 1A1 activity in platelet cells from healthy Japanese subjects (2006), Eur. J. Pharm. Sci., 28, 272-277.
[Hempel 2007] Hempel, N.; Gamage, N.; Martin, J.L.; McManus, M.E. Human cytosolic sulfotransferase SULT1A1 (2007), Int. J. Biochem. Cell Biol., 39, 685-689.
[Meinl 2006] Meinl, W.; Pabel, U.; Osterloh-Quiroz, M.; Hengstler, J.G.; Glatt, H. Human sulphotransferases are involved in the activation of aristolochic acids and are expressed in renal target tissue (2006), Int. J. Cancer, 118, 1090-1097.
[Yasuda 2007b] Yasuda, S.; Liu, M.Y.; Suiko, M.; Sakakibara, Y.; Liu, M.C. Hydroxylated serotonin and dopamine as substrates and inhibitors for human cytosolic SULT1A3 (2007), J. Neurochem., 103, 2679-2689.
[Bian 2007] Bian, H.S.; Ngo, S.Y.; Tan, W.; Wong, C.H.; Boelsterli, U.A.; Tan, T.M. Induction of human sulfotransferase 1A3 (SULT1A3) by glucocorticoids (2007), Life Sci., 81, 1659-1667.
[Nagar 2006] Nagar, S.; Walther, S.; Blanchard, R.L. Sulfotransferase (SULT) 1A1 polymorphic variants *1, *2, and *3 are associated with altered enzymatic activity, cellular phenotype, and protein degradation (2006), Mol. Pharmacol., 69, 2084-2092.
[Nowell 2006] Nowell, S.; Falany, C.N. Pharmacogenetics of human cytosolic sulfotransferases (2006), Oncogene, 25, 1673-1678.
[Allali-Hassani 2007] Allali-Hassani, A.; Pan, P.W.; Dombrovski, L.; Najmanovich, R.; Tempel, W.; Dong, A.; Loppnau, P.; Martin, F.; Thonton, J.; Edwards, A.M.; Bochkarev, A.; Plotnikov, A.N.; Vedadi, M.; Arrowsmith, C.H. Structural and chemical profiling of the human cytosolic sulfotransferases (2007), PLoS Biol., 5, 1063-1078.
[Wang 2006b] Wang, M.; Ebmeier, C.C.; Olin, J.R.; Anderson, R.J. Sulfation of tibolone metabolites by human postmenopausal liver and small intestinal sulfotransferases (SULTs) (2006), Steroids, 71, 343-351.
[Yasuda 2007c] Yasuda, S.; Idell, S.; Fu, J.; Carter, G.; Snow, R.; Liu, M.C. Cigarette smoke toxicants as substrates and inhibitors for human cytosolic SULTs (2007), Toxicol. Appl. Pharmacol., 221, 13-20.
[Prusakiewicz 2007] Prusakiewicz, J.J.; Harville, H.M.; Zhang, Y.; Ackermann, C.; Voorman, R.L. Parabens inhibit human skin estrogen sulfotransferase activity: possible link to paraben estrogenic effects (2007), Toxicology, 232, 248-256.
[Murias 2008] Murias, M.; Miksits, M.; Aust, S.; Spatzenegger, M.; Thalhammer, T.; Szekeres, T.; Jaeger, W. Metabolism of resveratrol in breast cancer cell lines: Impact of sulfotransferase 1A1 expression on cell growth inhibition (2008), Cancer Lett., 261, 172-182.
[Senggunprai 2009] Senggunprai, L.; Yoshinari, K.; Yamazoe, Y. Inhibitory effects of kynurenic acid, a tryptophan metabolite, and its derivatives on cytosolic sulfotransferases (2009), Biochem. J., 422, 455-462.
[Yeo 2010] Yeo, M.; Na, Y.M.; Kim, D.K.; Kim, Y.B.; Wang, H.J.; Lee, J.A.; Cheong, J.Y.; Lee, K.J.; Paik, Y.K.; Cho, S.W. The loss of phenol sulfotransferase 1 in hepatocellular carcinogenesis (2010), Proteomics, 10, 266-276.
[Lu 2010] Lu, L.Y.; Hsu, Y.C.; Yang, Y.S. Spectrofluorometric assay for monoamine-preferring phenol sulfotransferase (SULT1A3) (2010), Anal. Biochem., 404, 241-243.
[Rohn 2012] Rohn, K.J.; Cook, I.T.; Leyh, T.S.; Kadlubar, S.A.; Falany, C.N. Potent inhibition of human sulfotransferase 1A1 by 17alpha-ethinylestradiol: role of 3-phosphoadenosine 5-phosphosulfate binding and structural rearrangements in regulating inhibition and activity (2012), Drug Metab. Dispos., 40, 1588-1595.
[Berger 2011] Berger, I.; Guttman, C.; Amar, D.; Zarivach, R.; Aharoni, A. The molecular basis for the broad substrate specificity of human sulfotransferase 1A1 (2011), PLoS ONE, 6, e26794.
[Yu 2010] Yu, X.; Dhakal, I.B.; Beggs, M.; Edavana, V.K.; Williams, S.; Zhang, X.; Mercer, K.; Ning, B.; Lang, N.P.; Kadlubar, F.F.; Kadlubar, S. Functional genetic variants in the 3-untranslated region of sulfotransferase isoform 1A1 (SULT1A1) and their effect on enzymatic activity (2010), Toxicol. Sci., 118, 391-403.
[Wang 2016] Wang, T.; Cook, I.; Leyh, T.S. Isozyme specific allosteric regulation of human sulfotransferase 1A1 (2016), Biochemistry, 55, 4036-4046.
[Bairam 2018] Bairam, A.F.; Rasool, M.I.; Alherz, F.A.; Abunnaja, M.S.; El Daibani, A.A.; Kurogi, K.; Liu, M.C. Effects of human SULT1A3/SULT1A4 genetic polymorphisms on the sulfation of acetaminophen and opioid drugs by the cytosolic sulfotransferase SULT1A3 (2018), Arch. Biochem. Biophys., 648, 44-52 .
[Tibbs 2016] Tibbs, Z.; Falany, C. An engineered heterodimeric model to investigate SULT1B1 dependence on intersubunit communication (2016), Biochem. Pharmacol., 115, 123-133 .
[Idris 2020] Idris, M.; Mitchell, D.J.; Gordon, R.; Sidharthan, N.P.; Butcher, N.J.; Minchin, R.F. Interaction of the brain-selective sulfotransferase SULT4A1 with other cytosolic sulfotransferases effects on protein expression and function (2020), Drug Metab. Dispos., 48, 337-344 .
[Shimohira 2017] Shimohira, T.; Kurogi, K.; Hashiguchi, T.; Liu, M.C.; Suiko, M.; Sakakibara, Y. Regioselective production of sulfated polyphenols using human cytosolic sulfotransferase-expressing Escherichia coli cells (2017), J. Biosci. Bioeng., 124, 84-90 .
[Jia 2016] Jia, C.; Luo, L.; Kurogi, K.; Yu, J.; Zhou, C.; Liu, M.-C. Identification of the human SULT enzymes involved in the metabolism of rotigotine (2016), J. Clin. Pharmacol., 56, 754-760 .